Calcium at fertilization and in early development
Calcium at fertilization and in early development. Michael Whitaker. Physiol Rev. ;86(1):25-88. PMC3299562, F13

Calcium signalling pathways during dorso-ventral specification in Xenopus laevis and zebrafish.Wnt regulated calcium signals promote ventral cell fates via G-protein transduction mechanisms and act through CaM kinaseII and calcineurin to upregulate ventral transcription factors and downregulate dorsal transcription factors; this pathway also downregulates dishevelled signalling via PKCβ, thus antagonizing the canonical dorsalizing Wnt pathway and stabilizing β-catenin ventrally. A second calcium signalling pathway operates to induce dorsal cell fates. It consists of calcium-channel mediated activation of calcineurin and requires FKBP12; it downregulates the ventralizing BMP4 and TGFβ pathways.
